Pathway figure: Purine biosynthetic pathway associated with the LCA
Paper: Comparative genomics of nucleotide metabolism: a tour to the past of the three cellular domains of life. Dagoberto Armenta-Medina, et al. BMC Genomics. 2014;15(1):800. PMC4177761, F3

Caption: Purine biosynthetic pathway associated with the LCA. In red are all the steps associated with the LCA. In white is the semienzymatic pathway associated with an early stage of cell development, previously proposed by Becerra et al.[]. The proposed ancestral histidine biosynthesis that feeds AICAR is displayed in a box with bars. The substrates with prebiotic origins are shown in blue circles. Ribonucleotides that may have occurred in the LCA are in purple circles. The thiamine (vitamin B1) metabolism is in gray. In dashed lines, is indicated the AICAR in backflow as a seed substrate to AIR.
